L-PHOSPHATIDATE (cpd27368) in ModelSEED biochemistry

formula C5H5O8PR2, charge -2; SMILES *C(=O)OC[C@H](COP(=O)([O-])[O-])OC(*)=O

Synonyms: 1-acyl-2-hexadecenoyl-sn-glycero-3-phosphate; 1-acyl-2-hexadecenoyl-sn-phosphatidate(2-); A 3-SN-phosphatidate; DGP; a 1,2-diacyl-sn-glycerol 3-phosphate; a 1,2-diacylglycerol 3-phosphate; a 3-sn-phosphatidate; a diacyl-glycerol-3P

MetaCyc L-PHOSPHATIDATE; ChEBI 77811

Formed in:
- Acyl-[acyl-carrier protein] + ACYL-SN-GLYCEROL-3P <=> ACP + L-PHOSPHATIDATE (rxn16846, EC 2.3.1.51)
- 1-Lysophosphatidates + ACYL-COA <=> CoA + L-PHOSPHATIDATE (rxn17382, EC 2.3.1.52)
- H2O + CDPDIACYLGLYCEROL <=> CMP + 2 H+ + L-PHOSPHATIDATE (rxn19268, EC 3.6.1.26)
- ATP + 1,2-Diacyl-sn-glycerol <=> ADP + H+ + L-PHOSPHATIDATE (rxn19470, EC 2.7.1.107)
- H2O + D-Glucosaminylphosphatidylinositol <=> 2 H+ + 1-O-(2-Amino-2-deoxy-alpha-D-glucopyranosyl)-1D-myo-inositol + L-PHOSPHATIDATE (rxn19866, EC 3.1.4.50)
- H2O + Lecithin <=> H+ + Choline + L-PHOSPHATIDATE (rxn20542, EC 3.1.4.4)
- H2O + DIACYLGLYCEROL-PYROPHOSPHATE <=> Phosphate + 2 H+ + L-PHOSPHATIDATE (rxn21600, EC 3.1.3.81)
- CTP + 1,2-Diacyl-sn-glycerol <=> H+ + CDP + L-PHOSPHATIDATE (rxn23276, EC 2.7.1.174)
- ACYL-SN-GLYCEROL-3P + Fatty-Acyl-CoA <=> CoA + L-PHOSPHATIDATE (rxn23713, EC 2.3.1.51)
- L-PHOSPHATIDATE [inside] <=> L-PHOSPHATIDATE [outside] (rxn32214)
- ATP + 1,2-Diacyl-sn-glycerol <=> ADP + H+ + L-PHOSPHATIDATE (rxn33651, EC 2.7.1.107)
- H2O + N-Acylphosphatidylethanolamines <=> H+ + L-PHOSPHATIDATE + N-Acylethanolamines (rxn41277, EC 3.1.4.54)
- ACYL-COA + ACYL-SN-GLYCEROL-3P <=> CoA + L-PHOSPHATIDATE (rxn41772)
- 2-Acyl-sn-glycerol-3-phosphates + ACYL-COA <=> CoA + L-PHOSPHATIDATE (rxn44808, EC 2.3.1.52)
- Acyl-[acyl-carrier protein] + 2-Acyl-sn-glycerol-3-phosphates <=> ACP + L-PHOSPHATIDATE (rxn48327)
- H2O + an N-oleoyl-phosphatidylethanolamine <=> H+ + L-PHOSPHATIDATE + Oleoylethanolamide (rxn57461)
- H2O + an N-arachidonoyl-phosphatidylethanolamine <=> H+ + Anandamide + L-PHOSPHATIDATE (rxn58896)
- H2O + an N-linoleoyl-phosphatidylethanolamine <=> H+ + linoleoyl ethanolamide + L-PHOSPHATIDATE (rxn59271)
- H2O + an N-stearoyl-phosphatidylethanolamine <=> H+ + L-PHOSPHATIDATE + N-(2-hydroxyethyl)octadecanamide (rxn59555)
- H2O + N-hexadecanoyl-1,2-diacyl-sn-glycero-3-phosphoethanolamine <=> H+ + Palmidrol + L-PHOSPHATIDATE (rxn60324)
Consumed in:
- CTP + H+ + L-PHOSPHATIDATE <=> PPi + CDPDIACYLGLYCEROL (rxn19270, EC 2.7.7.41)
- H2O + L-PHOSPHATIDATE <=> Phosphate + 1,2-Diacyl-sn-glycerol (rxn20571, EC 3.1.3.4)
- ATP + H+ + L-PHOSPHATIDATE <=> ADP + DIACYLGLYCEROL-PYROPHOSPHATE (rxn23596, EC 2.7.4.-)
- H2O + L-PHOSPHATIDATE <=> Phosphate + 1,2-Diacyl-sn-glycerol (rxn32013, EC 3.1.3.4)
- H2O + L-PHOSPHATIDATE <=> Carboxylic acid + 2-Acyl-sn-glycerol 3-phosphate (rxn51335)
- H2O + L-PHOSPHATIDATE <=> 2-Acyl-sn-glycerol-3-phosphates + Fatty-Acids (rxn57052)